# ESM1, epithiospecifier modifier 1 (Arabidopsis thaliana)

Lipid-related gene in the LIPID MAPS Proteome Database (LMP010337). Gene ID 820639. UniProt Q9LJG3.

Synonyms: epithiospecifier modifier 1; ESM1
Alternate names: epithiospecifier modifier 1
EC Number: 3.1.1.-
Summary: A semidominant QTL which has an epistatic effect on the Epithiospecifier gene. Represses nitrile formation and favors isothiocyanate production during glucosinolate hydrolysis. The functional allele deters the insect herbivory T. ni.
Disruption Phenotype: In cv. Columbia, altered ratio of endogenous nitrile to isothiocyanate hydrolysis products. {ECO:0000269 PubMed:16679459}.
Function: Represses or inhibits nitriles production from methionine-derived and from indol-3-ylmethyl glucosinolates. Favors isothiocyanate production. {ECO:0000269 PubMed:16679459, ECO:0000269 PubMed:17920088}.
Similarity: Belongs to the 'GDSL' lipolytic enzyme family. {ECO:0000305}.
Subcellular Location: Secreted {ECO:0000305}. Peroxisome {ECO:0000269 PubMed:17951448}.
GO function: hydrolase activity, acting on ester bonds (IEA)
GO process: defense response to bacterium (IEP); glucosinolate catabolic process (IDA); lipid catabolic process (IEA); response to cold (IEP); response to insect (IMP)
GO component: apoplast (IDA); chloroplast (IDA); chloroplast envelope (IDA); cytosolic ribosome (IDA); membrane (IDA); nucleus (IDA); peroxisome (IDA); plasmodesma (IDA); vacuole (IDA)
Domains: Lipase, GDSL